Regulon: PHV regulon
Species: Arabidopsis thaliana
Database: AGRIS AtRegNet
Regulator gene: AT1G30490, Homeobox-leucine zipper family protein / lipid-binding START domain-containing protein

Targets (4):
- 4CL1 (AT1G51680), 4-coumarate:CoA ligase 1: direct, Taylor-Teeples et al. 2014, PMID 25533953
- C4H (AT2G30490), cinnamate-4-hydroxylase: direct, Taylor-Teeples et al. 2014, PMID 25533953
- NAC083 (AT5G13180), NAC domain containing protein 83: direct, Taylor-Teeples et al. 2014, PMID 25533953
- REV (AT5G60690), Homeobox-leucine zipper family protein / lipid-binding START domain-containing protein: direct, Taylor-Teeples et al. 2014, PMID 25533953
